MNXR160174: reaction in the MetaNetX namespace

Reaction: 2-methylbutanoyl-CoA + NADH + CO2 = 3-methyl-2-oxopentanoate + CoA + NAD(+)
Not balanced or not checked.
Compounds:
- 2-methylbutanoyl-CoA (MNXM1093322; biggM:m2bcoa)
- NADH (MNXM10; chebi:57945), C21H27N7O14P2, charge -2, SMILES NC(=O)C1=CN([C@@H]2O[C@H](COP(=O)([O-])OP(=O)([O-])OC[C@H]3O[C@@H](N4C=NC5=C4N=CN=C5N)[C@H](O)[C@@H]3O)[C@@H](O)[C@H]2O)C=CC1
- CO2 (MNXM13; chebi:16526), CO2, charge 0, SMILES O=C=O
- 3-methyl-2-oxopentanoate (MNXM1363844; chebi:28654), C6H9O3, charge -1, SMILES CCC(C)C(=O)C(=O)[O-]
- CoA (MNXM727276; chebi:57287), C21H32N7O16P3S, charge -4, SMILES CC(C)(COP(=O)([O-])OP(=O)([O-])OC[C@H]1O[C@@H](N2C=NC3=C2N=CN=C3N)[C@H](O)[C@@H]1OP(=O)([O-])[O-])[C@@H](O)C(=O)NCCC(=O)NCCS
- NAD(+) (MNXM8; chebi:57540), C21H26N7O14P2, charge -1, SMILES NC(=O)C1=CC=C[N+]([C@@H]2O[C@H](COP(=O)([O-])OP(=O)([O-])OC[C@H]3O[C@@H](N4C=NC5=C4N=CN=C5N)[C@H](O)[C@@H]3O)[C@@H](O)[C@H]2O)=C1

The same reaction in each source database:
- BiGG OIVD2E: CO2 CO2 + Nicotinamide adenine dinucleotide - reduced + 2-methylbutanoyl-CoA = (S)-3-Methyl-2-oxopentanoate + Coenzyme A + 4 H+ + Nicotinamide adenine dinucleotide
